Pathway figure: Kinase-Inhibitors in Iodine-Refractory Differentiated Thyroid Cancer—Focus on Occurrence, Mechanisms, and Management of Treatment-Related Hypertension
Paper: Kinase-Inhibitors in Iodine-Refractory Differentiated Thyroid Cancer—Focus on Occurrence, Mechanisms, and Management of Treatment-Related Hypertension. Anne Christine Kaae, et al. Int J Mol Sci. 2021 Nov;22(22):12217. PMC8623313, F2
Candidate Homo sapiens genes, from OCR of the figure and alias matching: VEGFA, VEGFB, VEGFC, VEGFD, PGF, KDR, FLT1, FLT4, PIK3CA, PIK3CB, PIK3CD, PIK3CG, PIK3R3, PIK3R4, PIK3R5, PIK3R6, PIK3R1, PIK3R2, SGCB, GUCY1A2, GUCY1A1, GUCY1B1, GUCY1B2, NOS3, ENO4, EDN1

Caption: MKI treatment induced hypertension. Inhibition of VEFGR causes hypertension, as VEGFR receptors are present on both healthy vascular endothelial cells and in cancer cells, causing the MKI treatment to also affect healthy endothelial cells [] (adapted from [,]). NO production is inhibited, and the endothelin-1 pathway is activated leading to vasoconstriction. VEGF is important for the integrity of the capillary network and inhibition of the VEGFR leads to reduction in capillary density []. VEGF (vascular endothelial growth factor), VEGFR (vascular endothelial growth factor receptor), PI3K (phosphatidylinositol-3-kinase), eNOS (endothelial nitric oxide), sGC (soluble guanylate cyclase), cGMP (cyclic guanosine monophosphate), ET-1 (endothelin-1), ETA (endothelin receptor type A) [,]. The figure was drawn using Biorender.com.
